Methylcholanthrene (part 2 of 2)
Rattus norvegicus, Comparative Toxicogenomics Database, MeSH D008748

- [Diethylnitrosamine co-treated with Methylcholanthrene] results in increased methylation of FHIT promoter (PMID 20970405)
- alpha-naphthoflavone inhibits the reaction [Methylcholanthrene results in increased expression of FOXN3 mRNA] (PMID 29094188)
- [Methylcholanthrene co-treated with alpha-naphthoflavone] results in increased expression of FOXO3 mRNA (PMID 29094188)
- [Methylcholanthrene co-treated with alpha-naphthoflavone] results in increased expression of GDF9 mRNA (PMID 29094188)
- alpha-naphthoflavone inhibits the reaction [Methylcholanthrene results in increased expression of HES1 mRNA] (PMID 29094188)
- alpha-naphthoflavone inhibits the reaction [Methylcholanthrene results in increased expression of HSPA8 mRNA] (PMID 29094188)
- alpha-naphthoflavone inhibits the reaction [Methylcholanthrene results in increased acetylation of ICAM1 promoter] (PMID 29094188)
- alpha-naphthoflavone inhibits the reaction [Methylcholanthrene results in increased expression of ICAM1 mRNA] (PMID 29094188)
- alpha-naphthoflavone inhibits the reaction [Methylcholanthrene results in increased acetylation of IGF2 promoter] (PMID 29094188)
- alpha-naphthoflavone inhibits the reaction [Methylcholanthrene results in increased expression of IGF2 mRNA] (PMID 29094188)
- alpha-naphthoflavone inhibits the reaction [Methylcholanthrene results in increased methylation of IGF2 promoter] (PMID 29094188)
- alpha-naphthoflavone inhibits the reaction [Methylcholanthrene results in decreased expression of ITGB8 mRNA] (PMID 29094188)
- alpha-naphthoflavone inhibits the reaction [Methylcholanthrene results in increased acetylation of JAG1 promoter] (PMID 29094188)
- alpha-naphthoflavone inhibits the reaction [Methylcholanthrene results in increased expression of JAG1 mRNA] (PMID 29094188)
- alpha-naphthoflavone inhibits the reaction [Methylcholanthrene results in increased methylation of JAG1 promoter] (PMID 29094188)
- Methylcholanthrene inhibits the reaction [8-prenylnaringenin results in increased expression of KIF11 mRNA] (PMID 26372666)
- Methylcholanthrene inhibits the reaction [8-prenylnaringenin results in increased expression of KIF18A mRNA] (PMID 26372666)
- Methylcholanthrene inhibits the reaction [Estradiol results in increased expression of MKI67 mRNA] (PMID 26372666)
- Methylcholanthrene inhibits the reaction [Estradiol results in increased expression of MKI67 protein] (PMID 26372666)
- [Methylcholanthrene co-treated with Diethylnitrosamine] results in increased expression of MMP2 mRNA (PMID 12015029)
- [Methylcholanthrene co-treated with Diethylnitrosamine] results in increased expression of MMP2 protein (PMID 12015029)
- alpha-naphthoflavone inhibits the reaction [Methylcholanthrene results in decreased acetylation of NOTCH2 promoter] (PMID 29094188)
- alpha-naphthoflavone inhibits the reaction [Methylcholanthrene results in increased expression of NOTCH2 mRNA] (PMID 29094188)
- alpha-naphthoflavone inhibits the reaction [Methylcholanthrene results in increased methylation of NOTCH2 promoter] (PMID 29094188)
- Buthionine Sulfoximine promotes the reaction [Methylcholanthrene results in increased activity of NQO1 protein] (PMID 16906435)
- Ethoxyquin promotes the reaction [Methylcholanthrene results in increased activity of NQO1 protein] (PMID 16906435)
- Methylcholanthrene promotes the reaction [Buthionine Sulfoximine results in increased activity of NQO1 protein] (PMID 16906435)
- Methylcholanthrene promotes the reaction [Ethoxyquin results in increased activity of NQO1 protein] (PMID 16906435)
- Methylcholanthrene results in increased expression of and results in increased activity of NQO1 protein (PMID 18203689)
- [protocatechuic acid co-treated with Methylcholanthrene] results in increased activity of NQO1 protein (PMID 15302093)
- Methylcholanthrene inhibits the reaction [3-amino-1,4-dimethyl-5H-pyrido(4,3-b)indole results in increased cleavage of PARP1 protein] (PMID 11999409)
- Methylcholanthrene inhibits the reaction [Estradiol results in increased expression of PGR mRNA] (PMID 26372666)
- Methylcholanthrene inhibits the reaction [Estradiol results in increased expression of PGR protein] (PMID 26372666)
- sanguinarine promotes the reaction [Methylcholanthrene results in decreased activity of POR protein] (PMID 19788401)
- [Diethylnitrosamine co-treated with Methylcholanthrene] results in decreased expression of RASSF1 protein (PMID 20970405)
- [Diethylnitrosamine co-treated with Methylcholanthrene] results in increased methylation of RASSF1 promoter (PMID 20970405)
- [Diethylnitrosamine co-treated with Methylcholanthrene] results in decreased expression of SOCS3 protein (PMID 20970405)
- [Diethylnitrosamine co-treated with Methylcholanthrene] results in increased methylation of SOCS3 promoter (PMID 20970405)
- alpha-naphthoflavone inhibits the reaction [Methylcholanthrene results in increased acetylation of SP1 promoter] (PMID 29094188)
- alpha-naphthoflavone inhibits the reaction [Methylcholanthrene results in increased expression of SP1 mRNA] (PMID 29094188)
- [Methylcholanthrene co-treated with Diethylnitrosamine] results in increased expression of TIMP2 mRNA (PMID 12015029)
- [Methylcholanthrene co-treated with Diethylnitrosamine] results in increased expression of TIMP2 protein (PMID 12015029)
- [Diethylnitrosamine co-treated with Methylcholanthrene] results in decreased expression of TIMP3 protein (PMID 21163286)
- [Diethylnitrosamine co-treated with Methylcholanthrene] results in increased methylation of TIMP3 gene (PMID 21163286)
- Methylcholanthrene inhibits the reaction [Estradiol results in increased expression of TOP2A mRNA] (PMID 26372666)
- [Methylcholanthrene results in increased expression of UGT1A1 protein] which results in increased glucuronidation of 3,6-dihydroxychrysene (PMID 1435739)
- [Methylcholanthrene results in increased expression of UGT1A1 protein] which results in increased glucuronidation of 6-hydroxychrysene (PMID 1435739)
- Methylcholanthrene promotes the reaction [UGT1A6 protein results in increased glucuronidation of 1-naphthol] (PMID 19023562)
- [Methylcholanthrene results in increased activity of UGT1A6 protein] which affects the metabolism of Benzene (PMID 1981726)
- UGT1A6 protein affects the reaction [Methylcholanthrene results in increased abundance of Ascorbic Acid] (PMID 8263600)
- Methylcholanthrene inhibits the reaction [Estradiol results in increased expression of WAP mRNA] (PMID 26372666)

Effects on cell and tissue processes:
- alpha-naphthoflavone inhibits the reaction [Methylcholanthrene results in decreased antral ovarian follicle growth], in Ovarian Follicle (PMID 27163632)
- Methylcholanthrene results in decreased antral ovarian follicle growth, in Ovarian Follicle (PMID 27163632)
- Methylcholanthrene inhibits the reaction [3-amino-1,4-dimethyl-5H-pyrido(4,3-b)indole results in increased apoptotic DNA fragmentation], in Hepatocytes, Cells, Cultured (PMID 11999409)
- alpha-naphthoflavone inhibits the reaction [Methylcholanthrene results in increased apoptotic process], in Ovarian Follicle (PMID 31712135)
- Methylcholanthrene inhibits the reaction [3-amino-1,4-dimethyl-5H-pyrido(4,3-b)indole results in increased apoptotic process], in Hepatocytes, Cells, Cultured (PMID 11999409)
- Methylcholanthrene results in increased apoptotic process, in Ovarian Follicle (PMID 31712135)
- [[Methylcholanthrene results in increased expression of CYP1A1 protein] co-treated with [Methylcholanthrene results in increased expression of CYP1A2 protein]] inhibits the reaction [3-amino-1,4-dimethyl-5H-pyrido(4,3-b)indole results in increased apoptotic process], in Hepatocytes, Cells, Cultured (PMID 11999409)
- alpha-naphthoflavone inhibits the reaction [Methylcholanthrene results in increased cellular response to DNA damage stimulus], in Bone Marrow, Cells (PMID 27163632)
- alpha-naphthoflavone inhibits the reaction [Methylcholanthrene results in increased cellular response to DNA damage stimulus], in Oocytes (PMID 31712135)
- Methylcholanthrene results in increased cellular response to DNA damage stimulus, in Bone Marrow, Cells (PMID 27163632)
- Methylcholanthrene results in increased cellular response to DNA damage stimulus, in Oocytes (PMID 31712135)
- alpha-naphthoflavone inhibits the reaction [Methylcholanthrene results in decreased chromosome organization], in Bone Marrow Cells (PMID 31712135)
- Methylcholanthrene results in decreased chromosome organization, in Bone Marrow Cells (PMID 31712135)
- alpha-naphthoflavone inhibits the reaction [Methylcholanthrene results in decreased chromosome organization involved in meiotic cell cycle], in Oocytes (PMID 31712135)
- Methylcholanthrene results in decreased chromosome organization involved in meiotic cell cycle, in Oocytes (PMID 31712135)
- Methylcholanthrene results in increased glutathione transferase activity, in Microsomes, Liver (PMID 19788401)
- sanguinarine inhibits the reaction [Methylcholanthrene results in increased glutathione transferase activity], in Microsomes, Liver (PMID 19788401)
- Methylcholanthrene results in decreased histone H3-K4 trimethylation, in Ovary (PMID 29094188)
- [Methylcholanthrene results in decreased histone H3-K4 trimethylation] which results in decreased methylation of CDK2 promoter, in Ovary (PMID 29094188)
- Methylcholanthrene results in increased histone H3-K4 trimethylation, in Ovary (PMID 29094188)
- [Methylcholanthrene results in increased histone H3-K4 trimethylation] which results in increased methylation of ADAMTS1 promoter, in Ovary (PMID 29094188)
- [Methylcholanthrene results in increased histone H3-K4 trimethylation] which results in increased methylation of BAX promoter, in Ovary (PMID 29094188)
- [Methylcholanthrene results in increased histone H3-K4 trimethylation] which results in increased methylation of CASP9 promoter, in Ovary (PMID 29094188)
- [Methylcholanthrene results in increased histone H3-K4 trimethylation] which results in increased methylation of CYP1A1 promoter, in Ovary (PMID 29094188)
- [Methylcholanthrene results in increased histone H3-K4 trimethylation] which results in increased methylation of DNAJB6 promoter, in Ovary (PMID 29094188)
- [Methylcholanthrene results in increased histone H3-K4 trimethylation] which results in increased methylation of IGF2 promoter, in Ovary (PMID 29094188)
- [Methylcholanthrene results in increased histone H3-K4 trimethylation] which results in increased methylation of JAG1 promoter, in Ovary (PMID 29094188)
- [Methylcholanthrene results in increased histone H3-K4 trimethylation] which results in increased methylation of NOTCH2 promoter, in Ovary (PMID 29094188)
- Methylcholanthrene results in decreased histone H3-K9 acetylation, in Ovary (PMID 29094188)
- [Methylcholanthrene results in decreased histone H3-K9 acetylation] which results in decreased acetylation of ADAMTS1 promoter, in Ovary (PMID 29094188)
- [Methylcholanthrene results in decreased histone H3-K9 acetylation] which results in decreased acetylation of AKT1 promoter, in Ovary (PMID 29094188)
- [Methylcholanthrene results in decreased histone H3-K9 acetylation] which results in decreased acetylation of NOTCH2 promoter, in Ovary (PMID 29094188)
- Methylcholanthrene results in increased histone H3-K9 acetylation, in Ovary (PMID 29094188)
- [Methylcholanthrene results in increased histone H3-K9 acetylation] which results in increased acetylation of CDK2 promoter, in Ovary (PMID 29094188)
- [Methylcholanthrene results in increased histone H3-K9 acetylation] which results in increased acetylation of CYP1A1 promoter, in Ovary (PMID 29094188)
- [Methylcholanthrene results in increased histone H3-K9 acetylation] which results in increased acetylation of DNAJB6 promoter, in Ovary (PMID 29094188)
- [Methylcholanthrene results in increased histone H3-K9 acetylation] which results in increased acetylation of ICAM1 promoter, in Ovary (PMID 29094188)
- [Methylcholanthrene results in increased histone H3-K9 acetylation] which results in increased acetylation of IGF2 promoter, in Ovary (PMID 29094188)
- [Methylcholanthrene results in increased histone H3-K9 acetylation] which results in increased acetylation of JAG1 promoter, in Ovary (PMID 29094188)
- [Methylcholanthrene results in increased histone H3-K9 acetylation] which results in increased acetylation of SP1 promoter, in Ovary (PMID 29094188)
- alpha-naphthoflavone inhibits the reaction [Methylcholanthrene results in decreased initiation of primordial ovarian follicle growth], in Ovarian Follicle (PMID 27163632)
- Methylcholanthrene results in decreased initiation of primordial ovarian follicle growth, in Ovarian Follicle (PMID 27163632)
- Methylcholanthrene results in decreased meiotic spindle organization, in Oocytes (PMID 31712135)
- alpha-naphthoflavone inhibits the reaction [Methylcholanthrene results in decreased oocyte growth], in Oocytes (PMID 31712135)
- Methylcholanthrene results in decreased oocyte growth, in Oocytes (PMID 31712135)
- alpha-naphthoflavone inhibits the reaction [Methylcholanthrene results in decreased ovarian follicle development], in Ovary (PMID 31712135)
- Methylcholanthrene results in decreased ovarian follicle development, in Ovary (PMID 31712135)
- alpha-naphthoflavone inhibits the reaction [Methylcholanthrene results in decreased ovulation], in Ovary (PMID 31712135)
- Methylcholanthrene promotes the reaction [NADP results in increased oxidative demethylation], in Liver, Microsomes (PMID 8498088)
- Methylcholanthrene promotes the reaction [[NADP results in increased oxidative demethylation] which results in decreased methylation of tangeretin], in Liver, Microsomes (PMID 8498088)
- Methylcholanthrene promotes the reaction [[NADP results in increased oxidative demethylation] which results in increased chemical synthesis of Formaldehyde], in Liver, Microsomes (PMID 8498088)
- alpha-naphthoflavone inhibits the reaction [Methylcholanthrene results in decreased preantral ovarian follicle growth], in Ovarian Follicle (PMID 27163632)
- Methylcholanthrene results in decreased preantral ovarian follicle growth, in Ovarian Follicle (PMID 27163632)
- alpha-naphthoflavone inhibits the reaction [Methylcholanthrene results in decreased primary ovarian follicle growth], in Ovarian Follicle (PMID 27163632)
- Methylcholanthrene results in decreased primary ovarian follicle growth, in Ovarian Follicle (PMID 27163632)
- Methylcholanthrene promotes the reaction [Hydralazine metabolite results in increased protein modification process], in Aorta (PMID 6135573)
- Methylcholanthrene promotes the reaction [Hydralazine results in increased protein modification process], in Aorta (PMID 6135573)
- alpha-naphthoflavone inhibits the reaction [Methylcholanthrene affects regulation of ovulation], in Ovarian Follicle (PMID 27163632)
- Methylcholanthrene affects regulation of ovulation, in Ovarian Follicle (PMID 27163632)
- Methylcholanthrene results in increased xenobiotic catabolic process, in Liver, Microsomes (PMID 9929512)
- [Methylcholanthrene results in increased xenobiotic catabolic process] which results in increased metabolism of 7-methoxyresorufin, in Liver, Microsomes (PMID 9929512)
- [Methylcholanthrene results in increased xenobiotic catabolic process] which results in increased metabolism of benzyloxyresorufin, in Liver, Microsomes (PMID 9929512)
- [Methylcholanthrene results in increased xenobiotic catabolic process] which results in increased metabolism of phenoxazinone analog, in Liver, Microsomes (PMID 9929512)
- Methylcholanthrene results in increased xenobiotic metabolic process, in Tissues (PMID 6135573)
- [Methylcholanthrene results in increased xenobiotic metabolic process] which results in decreased abundance of 3-methyl-s-triazolo(3,4-a)phthalazine, in Urine (PMID 6135573)
- [Methylcholanthrene results in increased xenobiotic metabolic process] which results in decreased abundance of Hydralazine analog, in Urine (PMID 6135573)
- [Methylcholanthrene results in increased xenobiotic metabolic process] which results in decreased abundance of Hydralazine metabolite, in Urine (PMID 6135573)
